Caption: P450-active cycle exemplified for GPA crosslinking together with the heme oxygenase degradation pathway.
Paper: The Cytochrome P450 OxyA from the Kistamicin Biosynthesis Cyclization Cascade is Highly Sensitive to Oxidative Damage. Anja Greule, et al. Front Chem. 2022;10:868240. PMC9023744, F2
Pathway figure: Cytochrome P450 OxyA from the Kistamicin Biosynthesis Cyclization Cascade is Highly Sensitive to Oxidative Damage
